Pasteurella multocida toxin
Mus musculus, Comparative Toxicogenomics Database, MeSH C062258

Pasteurella multocida toxin results in increased phosphorylation of protein:
- Akt1, Akt1s1, Mtor, Rps6kb1 (PMID 26369790)

Pasteurella multocida toxin results in increased secretion of protein:
- Il6, Tnf (PMID 26369790)

Pasteurella multocida toxin results in increased activity of protein:
- Ctsk (PMID 26369790)

Pasteurella multocida toxin results in increased expression of mRNA:
- Ctsk (PMID 26369790)

Pasteurella multocida toxin results in increased metabolism of protein:
- Gnaq (PMID 26369790)

Pasteurella multocida toxin results in decreased expression of mRNA:
- Pdcd4 (PMID 26369790)

Pasteurella multocida toxin results in decreased expression of protein:
- Pdcd4 (PMID 26369790)

Interactions in context:
- Sirolimus inhibits the reaction [Pasteurella multocida toxin results in increased phosphorylation of AKT1 protein] (PMID 26369790)
- PDCD4 mutant form inhibits the reaction [Sirolimus inhibits the reaction [Pasteurella multocida toxin results in increased expression of CTSK mRNA]] (PMID 26369790)
- Sirolimus inhibits the reaction [Pasteurella multocida toxin results in increased activity of CTSK protein] (PMID 26369790)
- Sirolimus inhibits the reaction [Pasteurella multocida toxin results in increased expression of CTSK mRNA] (PMID 26369790)
- Pasteurella multocida toxin results in increased phosphorylation of and affects the localization of JUN protein (PMID 26369790)
- Sirolimus inhibits the reaction [Pasteurella multocida toxin results in increased phosphorylation of JUN protein] (PMID 26369790)
- Sirolimus inhibits the reaction [Pasteurella multocida toxin results in decreased expression of PDCD4 mRNA] (PMID 26369790)
- Sirolimus inhibits the reaction [Pasteurella multocida toxin results in decreased expression of PDCD4 protein] (PMID 26369790)
- Sirolimus inhibits the reaction [Pasteurella multocida toxin results in increased phosphorylation of RPS6KB1 protein] (PMID 26369790)

Effects on cell and tissue processes:
- Pasteurella multocida toxin results in increased osteoclast differentiation, in Macrophages, Cell Line (PMID 26369790)
- Sirolimus inhibits the reaction [Pasteurella multocida toxin results in increased osteoclast differentiation], in Macrophages, Cell Line (PMID 26369790)
- Pasteurella multocida toxin results in increased protein import into nucleus, in Macrophages, Cell Line (PMID 26369790)
